MNXR206738: reaction in the MetaNetX namespace

Reaction: 20-OH-hepoxilin A3 + NADP(+) + H2O = H(+) + O2 + NADPH + (5Z,9E,14Z)-(8xi,11R,12S)-11,12-epoxy-8-hydroxyicosa-5,9,14-trienoate
Mass and charge balanced.
Compounds:
- 20-OH-hepoxilin A3 (MNXM164165; biggM:CE6248), C20H31O5, charge -1, SMILES O=C([O-])CCCC=CC[C@@H](O)C=CC1O[C@H]1CC=CCCCCCO
- NADP(+) (MNXM5; chebi:58349), C21H25N7O17P3, charge -3, SMILES NC(=O)C1=CC=C[N+]([C@@H]2O[C@H](COP(=O)([O-])OP(=O)([O-])OC[C@H]3O[C@@H](N4C=NC5=C4N=CN=C5N)[C@H](OP(=O)([O-])[O-])[C@@H]3O)[C@@H](O)[C@H]2O)=C1
- H2O (WATER; mnx:WATER), H2O, charge 0, SMILES [H]O[H]
- H(+) (MNXM1; mnx:PROTON), H, charge 1, SMILES [H+]
- O2 (MNXM735438; chebi:15379), O2, charge 0, SMILES O=O
- NADPH (MNXM738702; chebi:57783), C21H26N7O17P3, charge -4, SMILES NC(=O)C1=CN([C@@H]2O[C@H](COP(=O)([O-])OP(=O)([O-])OC[C@H]3O[C@@H](N4C=NC5=C4N=CN=C5N)[C@H](OP(=O)([O-])[O-])[C@@H]3O)[C@@H](O)[C@H]2O)C=CC1
- (5Z,9E,14Z)-(8xi,11R,12S)-11,12-epoxy-8-hydroxyicosa-5,9,14-trienoate (MNXM739666; chebi:57449), C20H31O4, charge -1, SMILES CCCCC/C=C\C[C@@H]1O[C@@H]1/C=C/C(O)C/C=C\CCCC(=O)[O-]

The same reaction in each source database:
- VMH RE3518C: O2 + h + Nicotinamide adenine dinucleotide phosphate - reduced + (5Z,9E,14Z)-(8xi,11R,12S)-11,12-epoxy-8-hydroxyicosa-5,9,14-trienoate => Water + Nicotinamide adenine dinucleotide phosphate + 20-OH-hepoxilin A3
- VMH RE3518R: O2 + h + Nicotinamide adenine dinucleotide phosphate - reduced + (5Z,9E,14Z)-(8xi,11R,12S)-11,12-epoxy-8-hydroxyicosa-5,9,14-trienoate => Water + Nicotinamide adenine dinucleotide phosphate + 20-OH-hepoxilin A3
